L-tryptophan biosynthesis in Nitrosomonas europaea (strain ATCC 19718 / CIP 103999 / KCTC 2705 / NBRC 14298)

Class: Amino-acid biosynthesis

Sub-pathway: L-tryptophan from chorismate
Step 2 of 5: Anthranilate phosphoribosyltransferase, gene trpD (NE0013), UniProt Q82Y74, EC 2.4.2.18
  N-(5-phospho-beta-D-ribosyl)anthranilate + diphosphate = 5-phospho-alpha-D-ribose 1-diphosphate + anthranilate [RHEA:11768]
  Cofactors: Mg(2+)
  Evidence for the pathway: by sequence model
Step 3 of 5: N-(5'-phosphoribosyl)anthranilate isomerase, gene trpF (NE0692), UniProt Q82WI3, EC 5.3.1.24
  N-(5-phospho-beta-D-ribosyl)anthranilate = 1-(2-carboxyphenylamino)-1-deoxy-D-ribulose 5-phosphate [RHEA:21540]
  Evidence for the pathway: by sequence model
Step 5 of 5: Tryptophan synthase alpha chain, gene trpA (NE0694), UniProt Q82WI1, EC 4.2.1.20
  (1S,2R)-1-C-(indol-3-yl)glycerol 3-phosphate + L-serine = D-glyceraldehyde 3-phosphate + L-tryptophan + H2O [RHEA:10532]
  Evidence for the pathway: by sequence model
Step 5 of 5: Tryptophan synthase beta chain, gene trpB (NE0693), UniProt Q82WI2, EC 4.2.1.20
  (1S,2R)-1-C-(indol-3-yl)glycerol 3-phosphate + L-serine = D-glyceraldehyde 3-phosphate + L-tryptophan + H2O [RHEA:10532]
  Cofactors: pyridoxal 5'-phosphate
  Function: The beta subunit is responsible for the synthesis of L-tryptophan from indole and L-serine.
  Evidence for the pathway: by sequence model
